# hus5

Organism: Schizosaccharomyces pombe
Source: Gene Ontology annotations (PomBase)

Targets (4):
- nse2 (SPAC16A10.06c), Smc5-6 complex non-SMC SUMO ligase subunit Nse2: target of SUMO activating enzyme activity, author statement, PMID 34853311; target of SUMO conjugating enzyme activity, experiment, PMID 21444718
- rad52 (SPAC30D11.10), DNA recombination mediator Rad52 (previously Rad22): target of SUMO conjugating enzyme activity, experiment, during or as part of protein sumoylation, PMID 11600706
- hus5 (SPAC30D11.13), small ubiquitin-like modifier-conjugating enzyme Hus5: target of SUMO conjugating enzyme activity, experiment, during or as part of protein sumoylation, PMID 15359282
- pli1 (SPAC1687.05), SUMO E3 ligase Pli1: target of SUMO conjugating enzyme activity, experiment, PMID 21444718

Regulator gene: SPAC30D11.13, small ubiquitin-like modifier-conjugating enzyme Hus5
